Drug: Gemcitabine hydrochloride (JAN/USP)
KEGG drug D01155
Also called: Gemzar (TN)

## Properties
- Formula: C9H11F2N3O4. HCl
- Exact mass: 299.0484
- Mol weight: 299.66

## Efficacy
- Antineoplastic, Antimetabolite

## Diseases
- Ovarian cancer
- Breast cancer
- Non-small cell lung cancer
- Pancreatic cancer

## Targets
- RRM1

## Pathways of the targets
- Purine metabolism (hsa00230)
- Pyrimidine metabolism (hsa00240)

## Class
- Antineoplastic
- DG02018  Antimetabolite
- DG01958  Nucleic acid derivative, antineoplastic
- DG01439  Arabinofuranosyl type antineoplastic

## Products
- GEMCITABINE (Actavis Pharma), GEMCITABINE (Dr. Reddy's Laboratories Limited), GEMCITABINE (Fresenius Kabi USA), GEMCITABINE (Fresenius Kabi USA), GEMCITABINE (Fresenius Kabi USA), GEMCITABINE (Hospira), GEMCITABINE (Hospira), GEMCITABINE (Ingenus Pharmaceuticals), GEMCITABINE (Sagent Pharmaceuticals), GEMCITABINE HYDROCHLORIDE (Accord Healthcare), GEMCITABINE HYDROCHLORIDE (Actavis Pharma), GEMCITABINE (Apotex Corp.), GEMCITABINE (Armas Pharmaceuticals), GEMCITABINE (Armas Pharmaceuticals), GEMCITABINE (Armas Pharmaceuticals), GEMCITABINE (Athenex Pharmaceutical Division), GEMCITABINE HYDROCHLORIDE (BluePoint Laboratories), GEMCITABINE HYDROCHLORIDE (Cipla USA), GEMCITABINE HYDROCHLORIDE (Gland Pharma Limited), GEMCITABINE (Meitheal Pharmaceuticals), GEMCITABINE (Meitheal Pharmaceuticals), GEMCITABINE (Mylan Institutional LLC), GEMCITABINE HYDROCHLORIDE (Mylan Institutional LLC), GEMCITABINE (NorthStar Rx LLC), GEMCITABINE (Sagent Pharmaceuticals)

## Classification
- Anatomical Therapeutic Chemical (ATC) classification > L ANTINEOPLASTIC AND IMMUNOMODULATING AGENTS > L01 ANTINEOPLASTIC AGENTS > L01B ANTIMETABOLITES > L01BC Pyrimidine analogues > L01BC05 Gemcitabine
- USP drug classification > Antineoplastics > Antimetabolites > Gemcitabine
- Therapeutic category of drugs in Japan > 4  Agents affecting cellular function > 42  Antineoplastics > 422  Antimetabolites > 4224  Cytosines
- Drug groups > Antineoplastic > DG02018  Antimetabolite > DG01958  Nucleic acid derivative, antineoplastic > DG01439  Arabinofuranosyl type antineoplastic > DG00688  Gemcitabine
- Drug classes > Antineoplastic > DG02018  Antimetabolite
- Target-based classification of drugs > Enzymes > Oxidoreductases (EC1) > Ribonucleoside-diphosphate reductase > RRM1

## Comment
- Therapeutic category: 4224
- ATC code: L01BC05
- Chemical structure group: DG00688
- Product (DG00688): D01155<JP/US>

## Cross-references
- CAS: 122111-03-9
- PubChem: 7848218
- ChEBI: 31647
- LigandBox: D01155
- J-GLOBAL: J1.894.035C
